MNXR119972: alpha-L-rhamnosidase

Reaction: p-nitrophenyl-alpha-L-rhamnopyranoside (MNXM149153) + H2O (WATER) = H(+) (MNXM1) + beta-L-rhamnose (MNXM5074) + 4-nitrophenol (MNXM526)
Mass and charge balanced.
Compounds:
- p-nitrophenyl-alpha-L-rhamnopyranoside (MNXM149153; metacycM:CPD-17496), C12H15NO7, charge 0, SMILES C[C@@H]1O[C@@H](OC2=CC=C([N+](=O)[O-])C=C2)[C@H](O)[C@H](O)[C@H]1O
- H2O (WATER; mnx:WATER), H2O, charge 0, SMILES [H]O[H]
- H(+) (MNXM1; mnx:PROTON), H, charge 1, SMILES [H+]
- beta-L-rhamnose (MNXM5074; chebi:27586), C6H12O5, charge 0, SMILES C[C@@H]1O[C@H](O)[C@H](O)[C@H](O)[C@H]1O
- 4-nitrophenol (MNXM526; chebi:57917), C6H4NO3, charge -1, SMILES O=[N+]([O-])C1=CC=C([O-])C=C1
EC numbers: 3.2.1.40 (alpha-L-rhamnosidase)

The same reaction in each source database:
- MetaCyc RXN-16250: p-nitrophenyl-alpha-L-rhamnopyranoside + H2O => 4-nitrophenol + beta-L-rhamnopyranose + H+
- ModelSEED rxn43303: H2O + 4-nitrophenyl-alpha-L-rhamnoside = PNP + beta-L-Rhamnose
